MNXR164059: cullin-RING-type E3 NEDD8 transferase

Reaction: a [cullin]-L-lysine (MNXM1089720) + an [E2 NEDD8-conjugating enzyme]-S-[NEDD8-protein]-yl-L-cysteine (MNXM1089822) = a [cullin]-N6-[NEDD8-protein]-yl-L-lysine (MNXM1089721) + an [E2 NEDD8-conjugating enzyme]-L-cysteine (MNXM1089790) + H(+) (MNXM1)
Mass and charge balanced.
EC numbers: 2.3.2.32 (cullin-RING-type E3 NEDD8 transferase)

The same reaction in each source database:
- MetaCyc RXN-18740: an [E2 NEDD8-conjugating enzyme]-S-[NEDD8-protein]-yl-L-cysteine + a [cullin]-L-lysine => an [E2 NEDD8-conjugating enzyme]-L-cysteine + a [cullin]-N6-[NEDD8-protein]-yl-L-lysine + H+
